24,25-Dihydroxyvitamin D 3
Homo sapiens, Comparative Toxicogenomics Database, MeSH D015650

24,25-Dihydroxyvitamin D 3 results in decreased expression of protein:
- CCL2, CXCL8, LEP, TIMP2 (PMID 18379402)

24,25-Dihydroxyvitamin D 3 results in increased expression of protein:
- PTH (PMID 6760236)
- VEGFD (PMID 18379402)

24,25-Dihydroxyvitamin D 3 results in increased activity of protein:
- VDR (PMID 17997857)

Interactions in context:
- 24,25-Dihydroxyvitamin D 3 inhibits the reaction [TGFB1 protein results in increased expression of COL1A1 mRNA] (PMID 27936102)
- CYP24A1 gene mutant form results in decreased abundance of 24,25-Dihydroxyvitamin D 3 (PMID 22337913)

Effects on cell and tissue processes:
- 24,25-Dihydroxyvitamin D 3 results in decreased cell population proliferation, in Bone and Bones, Cells, Cultured (PMID 3873510)
- 24,25-Dihydroxyvitamin D 3 results in increased cell population proliferation, in Bone and Bones, Cells, Cultured (PMID 3873510)
